(Gal)1 (Glc)3 (GlcN)2 (GlcNAc)1 (Kdo)2 (Lgro-manHep)4
KEGG glycan G11186

Properties:
Mass: 2401.1
Composition: (Gal)1 (Glc)3 (GlcN)2 (GlcNAc)1 (Kdo)2 (Lgro-manHep)4

Cross-references:
GlyTouCan: G74364OO
JCGGDB: JCGG-STR015429

References:
Muller-Loennies S et al. Structural analysis of oligosaccharides from lipopolysaccharide (LPS) of Escherichia coli K12 strain W3100 reveals a link between inner and outer core LPS biosynthesis. J Biol Chem 278:34090-101 (2003) PMID:12819207
